Organism: Proteus mirabilis (strain HI4320)

Sub-pathway: putrescine from agmatine
Step 1 of 1: Agmatinase, gene speB (PMI2093), UniProt B4F1A3, EC 3.5.3.11
  agmatine + H2O = urea + putrescine [RHEA:13929]
  Cofactors: Mn(2+)
  Function: Catalyzes the formation of putrescine from agmatine.
  Evidence for the pathway: by sequence model

Pathway: putrescine biosynthesis via agmatine pathway (amine and polyamine biosynthesis) in Proteus mirabilis (strain HI4320).
